Organism: Mycolicibacterium gilvum (strain PYR-GCK) (Mycobacterium gilvum (strain PYR-GCK))

Sub-pathway: 5-amino-1-(5-phospho-D-ribosyl)imidazole-4-carboxamide from 5-amino-1-(5-phospho-D-ribosyl)imidazole-4-carboxylate
Step 1 of 2: Phosphoribosylaminoimidazole-succinocarboxamide synthase, gene purC (Mflv_1616), UniProt A4T7K2, EC 6.3.2.6
  5-amino-1-(5-phospho-D-ribosyl)imidazole-4-carboxylate + L-aspartate + ATP = (2S)-2-[5-amino-1-(5-phospho-beta-D-ribosyl)imidazole-4-carboxamido]succinate + ADP + phosphate + 2 H(+) [RHEA:22628]
  Evidence for the pathway: by sequence model

Sub-pathway: N(2)-formyl-N(1)-(5-phospho-D-ribosyl)glycinamide from N(1)-(5-phospho-D-ribosyl)glycinamide (formate route)
Step 1 of 1: Formate-dependent phosphoribosylglycinamide formyltransferase, gene purT (Mflv_2039), UniProt A4T9D5, EC 6.3.1.21
  N(1)-(5-phospho-beta-D-ribosyl)glycinamide + formate + ATP => N(2)-formyl-N(1)-(5-phospho-beta-D-ribosyl)glycinamide + ADP + phosphate + H(+) [RHEA:24829]
  Function: Involved in the de novo purine biosynthesis. Catalyzes the transfer of formate to 5-phospho-ribosyl-glycinamide (GAR), producing 5-phospho-ribosyl-N-formylglycinamide (FGAR). Formate is provided by PurU via hydrolysis of 10-formyl-tetrahydrofolate.
  Evidence for the pathway: by sequence model

Sub-pathway: 5-amino-1-(5-phospho-D-ribosyl)imidazole from N(2)-formyl-N(1)-(5-phospho-D-ribosyl)glycinamide
Step 1 of 2: Phosphoribosylformylglycinamidine synthase subunit PurL, gene purL (Mflv_1630), UniProt A4T7J3, EC 6.3.5.3
  N(2)-formyl-N(1)-(5-phospho-beta-D-ribosyl)glycinamide + L-glutamine + ATP + H2O = 2-formamido-N(1)-(5-O-phospho-beta-D-ribosyl)acetamidine + L-glutamate + ADP + phosphate + H(+) [RHEA:17129]
  Location: Cytoplasm
  Evidence for the pathway: by sequence model

Pathway: IMP biosynthesis via de novo pathway (purine metabolism) in Mycolicibacterium gilvum (strain PYR-GCK) (Mycobacterium gilvum (strain PYR-GCK)).
